Melibiose/Exchange in Faecalibacterium prausnitzii
Subsystem of OptFlux repository model iFap484, a genome-scale metabolic model of Faecalibacterium prausnitzii. It holds 1 reaction.

Boundary reactions, boundary, closed by default: Melibiose_C12H22O11.